Causal activity model. Organism: Homo sapiens.

1. activity of AMPD2 [direct assay: PMID 29079593]
   is causally upstream of or within GMP salvage [direct assay: PMID 29079593]

Gene products: AMPD2

Model: AMPD2 (HGNC:469)